Pathway figure: Sphingolipid effects on intrinsic and extrinsic apoptotic pathways
Paper: Cancer Treatment Strategies Targeting Sphingolipid Metabolism. Babak Oskouian, et al. Adv Exp Med Biol. ;688:185-205. PMC3076281, F2
Candidate Homo sapiens genes, from OCR of the figure and alias matching: FAS, TNF, FADD, TRADD, BAD, BAX, BID, XIAP

Caption: Sphingolipid effects on intrinsic and extrinsic apoptotic pathways. The two pathways to apoptosis are shown. The extrinsic pathway begins by ligand binding to cell surface receptors such as FasR or TNFR, followed by recruitment of Death Domain containing protein adaptors (e.g., TRADD) resulting in the formation of Death-Inducing Signaling Complex (DISC). This complex then activates the caspase cascade, culminating in cell death. The intrinsic or mitochondrial pathway begins when pro-apoptotic members of the Bcl-2 family cause mitochondrial release of cytochrome c, which binds to and activates Apaf-1 (apoptotic protease-activating factor), resulting in subsequent activation of the caspase cascade. Smac/DIABLO (Second mitochondria-derived activator of caspase/direct inhibitor of apoptosis-binding protein with low pI) is also released, inhibiting XIAP. XIAP (X-linked Inhibitor of Apoptosis Protein) functions as an inhibitor of caspases 3, 7 and 9. Shown are also the influence of ceramide, A-SMase and S1P on different components of the pathway.
